Organism: Synechococcus sp. (strain WH7803)

Member: 7-cyano-7-deazaguanine synthase, gene queC (SynWH7803_2469), UniProt A5GPN0, EC 6.3.4.20
  7-carboxy-7-carbaguanine + NH4(+) + 2 ATP => 7-cyano-7-carbaguanine + 2 AMP + 2 diphosphate + 2 H(+) [RHEA:27982]
  7-carboxy-7-carbaguanine + ATP + H(+) => 7-carboxyadenylyl-7-carbaguanine + diphosphate [RHEA:85175]
  7-carboxyadenylyl-7-carbaguanine + NH4(+) => 7-amido-7-carbaguanine + AMP + 2 H(+) [RHEA:85179]
  7-amido-7-carbaguanine + ATP => 7-iminomethyladenylyl-7-carbaguanine + diphosphate [RHEA:85183]
  7-iminomethyladenylyl-7-carbaguanine => 7-cyano-7-carbaguanine + AMP + H(+) [RHEA:85187]
  Cofactors: Zn(2+)
  Evidence for the pathway: by sequence model

Pathway: 7-cyano-7-deazaguanine biosynthesis (purine metabolism) in Synechococcus sp. (strain WH7803).
